A compound

Properties
Formula: C8H15O11P
Exact mass: 318.0352
Mol weight: 318.17

Reactions
this compound + Orthophosphate <=> Phosphoenolpyruvate + D-Arabinose 5-phosphate + H2O (R03254, EC 2.5.1.55)
this compound + H2O <=> 3-Deoxy-D-manno-octulosonate + Orthophosphate (R03350, EC 3.1.3.45)

Pathways
O-Antigen nucleotide sugar biosynthesis (map00541)
Metabolic pathways (map01100)
Biosynthesis of nucleotide sugars (map01250)

Modules
CMP-KDO biosynthesis, ribulose-5P => CMP-KDO (M00063)

Name of this compound: 3-Deoxy-D-manno-octulosonate 8-phosphate
KEGG compound C04478
Also called: 2-Dehydro-3-deoxy-D-octonate 8-phosphate

Cross-references
PubChem: 7098
ChEBI: 18069
PDB-CCD: KD0[PDBj]
J-GLOBAL: J90.143A
